Early Regulation of Profibrotic Genes in Primary Human Cardiac Myocytes by Trypanosoma cruzi
Early Regulation of Profibrotic Genes in Primary Human Cardiac Myocytes by Trypanosoma cruzi. Aniekanabassi N. Udoko, et al. PLoS Negl Trop Dis. 2016 Jan;10(1):e0003747. PMC4714843, Fig 7

Transcriptome array and Real Time-PCR genes mapping to significantly enriched pathways and interactions groups show a highly connected and overlapping structure. Enriched KEGG pathways (TGF-β signaling, Jak-STAT signaling, Cytokine-cytokine receptor interaction and Chagas disease) share multiple genes between them as well as with the AP1 transcriptional factor network. Gene nodes are sectioned into three slices to denote significant expression changes at the 60, 90 and 120 minute time points. Pie slices in red denote a greater than two-fold up regulation, slices in green denote less than a negative two-fold down regulation.

Automatic matches of the figure's words to Homo sapiens gene names (unchecked): EGR1, AGT, SPRY2, LIF, DUSP1, IL6, IL5, SPRY4, IL13, CCL11, CXCL2, SMAD7, BMP7, ID1, SMAD3, SMAD6, ID3
